Regulon: MprA regulon
Organism: Edwardsiella tarda EIB202
Source: RegPrecise 3
Regulator type: Transcription factor
Regulation mode: repressor
Size: 5 genes in 2 operons
Method: comparative genomics reconstruction; positions are relative to the first gene's start codon
Biological process: Multidrug resistance
Effector: 2,4-Dinitrophenol; Carbonyl cyanide m-chlorophenylhydrazone
Regulator family: MarR
Regulator locus tag: ETAE_2765
Regulog: MprA - Enterobacteriales

Regulated operons:
- acrA-acrB. Site: ATTGATGAATGTATGTACCATA at -106 (score 5.9). Genes: acrA (ETAE_1011): acriflavin resistance protein A; acrB (ETAE_1010): acriflavin resistance protein B.
- mprA-emrA-emrB. Site: ACTGATAACCAAAGTTACTATA at -51 (score 5.1). Genes: mprA (ETAE_2765): Transcriptional repressor mprA (EmrR protein); emrA (ETAE_2766): multidrug resistance protein A; emrB (ETAE_2767): multidrug resistance protein B.
